Pathway figure: AA metabolism
Paper: Arachidonic acid metabolism as a therapeutic target in AKI-to-CKD transition. Xiao-Jun Li, et al. Front Pharmacol. 2024;15(NA). PMC10957658, F1
Automatic matches of the figure's words to Homo sapiens gene names (unchecked): PGF, MT-CO1, LTA, COCH

Caption: AA metabolism. AA is released from the cell membrane by PLA2. AA is mainly metabolized by three enzymes: COX, LOX and CYP450. The COX pathway (A) converts AA to prostaglandins and thromboxanes. The LOX pathway (B) metabolizes AA to LT, HETE and LX. AA is mainly metabolized into EET and HETE through the CYP450 pathway (C). EET is converted to dihydroxyeicosatrienoic acids by sEH
